Chloride channel protein 2 (gene CLCN2, UniProt P51788, HMDBP08184, locus 3q27-q28); also called ClC-2

Organism: Homo sapiens
Location: Membrane; Multi-pass membrane protein
General function: Involved in voltage-gated chloride channel activity
Specific function: Voltage-gated chloride channel. Chloride channels have several functions including the regulation of cell volume; membrane potential stabilization, signal transduction and transepithelial transport
Domains: CBS (PF00571), Voltage_CLC (PF00654)

Associated metabolites:
Chloride ion; Lubiprostone (PMID 15991886, 17053162, 17413599, 17263187, 19236188, 17519292, 18686757, 17509103, 20345211, 11752352)

Gene Ontology:
Component: membrane; cell part
Function: transmembrane transporter activity; transporter activity; ion channel activity; substrate-specific transmembrane transporter activity; ion transmembrane transporter activity; voltage-gated chloride channel activity; chloride channel activity; anion channel activity
Process: transmembrane transport; chloride transport; inorganic anion transport; anion transport; ion transport; transport; establishment of localization

References:
PMID 15489334, PMID 7795595, PMID 10198195, PMID 19153159, PMID 12612585, PMID 17762171, PMID 19200853, PMID 19191339